Target: KLHDC7A
Organism: Homo sapiens
Identifier: Q5VTJ3
Protein name: Kelch domain-containing protein 7A

Regulation collected from pathway and interaction resources:
1. SMARCA4 (SWI/SNF-related matrix-associated actin-dependent regulator of chromatin subfamily A member 4) regulates transcription of KLHDC7A [PAZAR; PMID 19505939]

Intercellular roles and location: transmembrane